tyrosyl-tetrahydroisoquinolinecarbonyl-psi(methylamino)phenylalanyl-phenylalanine
Rattus norvegicus, Comparative Toxicogenomics Database, MeSH C092721

Interactions in context:
- tyrosyl-tetrahydroisoquinolinecarbonyl-psi(methylamino)phenylalanyl-phenylalanine inhibits the reaction [Amphetamine results in increased expression of PDYN mRNA] (PMID 14521997)
- tyrosyl-tetrahydroisoquinolinecarbonyl-psi(methylamino)phenylalanyl-phenylalanine inhibits the reaction [Amphetamine results in increased expression of PENK mRNA] (PMID 14521997)
